# L-glutamate gamma-semialdehyde dehydrogenase
EC 1.2.1.88
Class: Oxidoreductases > Acting on the aldehyde or oxo group of donors > With NAD+ or NADP+ as acceptor
Systematic name: L-glutamate gamma-semialdehyde:NAD+ oxidoreductase
Also called: 1-pyrroline-5-carboxylate dehydrogenase; Delta1-pyrroline-5-carboxylate dehydrogenase; 1-pyrroline dehydrogenase; pyrroline-5-carboxylate dehydrogenase; pyrroline-5-carboxylic acid dehydrogenase; L-pyrroline-5-carboxylate-NAD+ oxidoreductase; 1-pyrroline-5-carboxylate:NAD+ oxidoreductase; Delta1-pyrroline-5-carboxylic acid dehydrogenase

Reaction:
L-glutamate 5-semialdehyde + NAD+ + H2O = L-glutamate + NADH + H+

Reactions in KEGG:
(S)-1-Pyrroline-5-carboxylate + NAD+ + 2 H2O <=> L-Glutamate + NADH + H+ (R00707)
(S)-1-Pyrroline-5-carboxylate + NADP+ + 2 H2O <=> L-Glutamate + NADPH + H+ (R00708)
L-1-Pyrroline-3-hydroxy-5-carboxylate + NAD+ + 2 H2O <=> L-erythro-4-Hydroxyglutamate + NADH + H+ (R04444)
L-1-Pyrroline-3-hydroxy-5-carboxylate + NADP+ + 2 H2O <=> L-erythro-4-Hydroxyglutamate + NADPH + H+ (R04445)
L-erythro-4-Hydroxyglutamate + NADH + H+ <=> L-4-Hydroxyglutamate semialdehyde + NAD+ + H2O (R05051)
L-Glutamate 5-semialdehyde + NADP+ + H2O <=> L-Glutamate + NADPH + H+ (R13148)
L-Glutamate 5-semialdehyde + NAD+ + H2O <=> L-Glutamate + NADH + H+ (R00245)

Substrates:
L-glutamate 5-semialdehyde; NAD+; H2O

Products:
L-glutamate; NADH; H+

Pathways:
Alanine, aspartate and glutamate metabolism (map00250)
Arginine and proline metabolism (map00330)
Metabolic pathways (map01100)

Comment:
This enzyme catalyses the irreversible oxidation of glutamate-gamma-semialdehyde to glutamate as part of the proline degradation pathway. (S)-1-pyrroline-5-carboxylate, the product of the first enzyme of the pathway (EC 1.5.5.2, proline dehydrogenase) is in spontaneous equilibrium with its tautomer L-glutamate gamma-semialdehyde. In many bacterial species, both activities are carried out by a single bifunctional enzyme [3,4].The enzyme can also oxidize other 1-pyrrolines, e.g. 3-hydroxy-1-pyrroline-5-carboxylate is converted into 4-hydroxyglutamate and (R)-1-pyrroline-5-carboxylate is converted into D-glutamate. NADP+ can also act as acceptor, but with lower activity [5].

Orthologs:
RHH-type transcriptional regulator, proline utilization regulon repressor / proline dehydrogenase / delta 1-pyrroline-5-carboxylate dehydrogenase (putA, K13821): E. coli putA
1-pyrroline-5-carboxylate dehydrogenase (K00294): human ALDH4A1; budding yeast PUT2; Arabidopsis ALDH12A1

History:
EC 1.2.1.88 created 1972 as EC 1.5.1.12, modified 2008, transferred 2013 to EC 1.2.1.88
